A KEGG ortholog group

[Reactions catalysed]
S-Adenosyl-L-methionine + Protein-L-arginine <=> S-Adenosyl-L-homocysteine + Protein N(omega)-methyl-L-arginine (R11216)
S-Adenosyl-L-methionine + Protein N(omega)-methyl-L-arginine <=> S-Adenosyl-L-homocysteine + Protein N(omega),N(omega)-dimethyl-L-arginine (R11217)
2 S-Adenosyl-L-methionine + Protein-L-arginine <=> 2 S-Adenosyl-L-homocysteine + Protein N(omega),N(omega)-dimethyl-L-arginine (R11219)

[Pathways]
Endocrine resistance (map01522)

[Functional classification]
KEGG Orthology (KO) > Brite Hierarchies > Protein families: genetic information processing > Chromosome and associated proteins
Enzymes > 2. Transferases > 2.1  Transferring one-carbon groups > 2.1.1  Methyltransferases > 2.1.1.319  this ortholog
Chromosome and associated proteins > Eukaryotic type > Histone modification proteins > HMTs (histone methyltransferases) > PRMTs (protein arginine metyltransferases)

The ortholog described above: type I protein arginine methyltransferase
KEGG ortholog K05931
Symbol: CARM1, PRMT4
EC: 2.1.1.319

[Genes in model organisms]
Homo sapiens (human): CARM1
Mus musculus (house mouse): Carm1
Drosophila melanogaster (fruit fly): Art4
Arabidopsis thaliana (thale cress): PRMT4B, PRMT4A
Rattus norvegicus (rat): Carm1
Danio rerio (zebrafish): carm1l, carm1
Oryza sativa japonica (Japanese rice): CARM1

[Cross-references]
GO: 0016274

[References]
Chen D et al. Regulation of transcription by a protein methyltransferase. Science 284:2174-7 (1999) doi:10.1126/science.284.5423.2174
Miao F et al. Coactivator-associated arginine methyltransferase-1 enhances nuclear factor-kappaB-mediated gene transcription through methylation of histone H3 at arginine 17. Mol Endocrinol 20:1562-73 (2006) doi:10.1210/me.2005-0365
